Pyridoxine 5'-phosphate biosynthesis in Vibrio cholerae serotype O1 (strain ATCC 39315 / El Tor Inaba N16961)

Class: Cofactor biosynthesis

Sub-pathway: pyridoxine 5'-phosphate from D-erythrose 4-phosphate
Step 1 of 5: D-erythrose-4-phosphate dehydrogenase, gene epd (VC_0476), UniProt P0C6C2, EC 1.2.1.72
  D-erythrose 4-phosphate + NAD(+) + H2O = 4-phospho-D-erythronate + NADH + 2 H(+) [RHEA:12056]
  Location: Cytoplasm
  Evidence for the pathway: by sequence model
Step 2 of 5: Erythronate-4-phosphate dehydrogenase, gene pdxB (VC_2108), UniProt Q9KQ92, EC 1.1.1.290
  4-phospho-D-erythronate + NAD(+) = (R)-3-hydroxy-2-oxo-4-phosphooxybutanoate + NADH + H(+) [RHEA:18829]
  Location: Cytoplasm
  Function: Catalyzes the oxidation of erythronate-4-phosphate to 3-hydroxy-2-oxo-4-phosphonooxybutanoate.
  Evidence for the pathway: by sequence model
Step 3 of 5: Phosphoserine aminotransferase, gene serC (VC_1159), UniProt Q9KSU7, EC 2.6.1.52
  O-phospho-L-serine + 2-oxoglutarate = 3-phosphooxypyruvate + L-glutamate [RHEA:14329]
  4-(phosphooxy)-L-threonine + 2-oxoglutarate = (R)-3-hydroxy-2-oxo-4-phosphooxybutanoate + L-glutamate [RHEA:16573]
  Cofactors: pyridoxal 5'-phosphate
  Location: Cytoplasm
  Evidence for the pathway: by sequence model
Step 4 of 5: 4-hydroxythreonine-4-phosphate dehydrogenase, gene pdxA (VC_0444), UniProt Q9KUS1, EC 1.1.1.262
  4-(phosphooxy)-L-threonine + NAD(+) = 3-amino-2-oxopropyl phosphate + CO2 + NADH [RHEA:32275]
  Cofactors: Zn(2+), Mg(2+), Co(2+)
  Location: Cytoplasm
  Function: Catalyzes the NAD(P)-dependent oxidation of 4-(phosphooxy)-L-threonine (HTP) into 2-amino-3-oxo-4-(phosphooxy)butyric acid which spontaneously decarboxylates to form 3-amino-2-oxopropyl phosphate (AHAP).
  Evidence for the pathway: by sequence model
Step 5 of 5: Pyridoxine 5'-phosphate synthase, gene pdxJ (VC_2458), UniProt Q9KPB5, EC 2.6.99.2
  3-amino-2-oxopropyl phosphate + 1-deoxy-D-xylulose 5-phosphate = pyridoxine 5'-phosphate + phosphate + 2 H2O + H(+) [RHEA:15265]
  Location: Cytoplasm
  Function: Catalyzes the complicated ring closure reaction between the two acyclic compounds 1-deoxy-D-xylulose-5-phosphate (DXP) and 3-amino-2-oxopropyl phosphate (1-amino-acetone-3-phosphate or AAP) to form pyridoxine 5'-phosphate (PNP) and inorganic phosphate.
  Evidence for the pathway: by sequence model
